Drug: Testosterone cypionate (USP)
KEGG drug D00957
Also called: Depo-testosterone (TN)

Properties:
  Formula: C27H40O3
  Exact mass: 412.2977
  Mol weight: 412.60

Efficacy:
  Anabolic, Androgen receptor agonist

Diseases:
  Hypogonadotropic hypogonadism

Targets:
  NR3C4 (AR)

Pathways of the targets:
  Oocyte meiosis (hsa04114)

Class:
  Hormonal agent
  DG01590  Androgen receptor agonist
  DG02006  Testosterone

Products:
  DEPO-TESTOSTERONE (Asclemed USA), DEPO-TESTOSTERONE (Pharmacia & Upjohn Company LLC), DEPO-TESTOSTERONE (Pharmacia & Upjohn Company LLC), TESTOSTERONE CYPIONATE (A-S Medication Solutions), TESTOSTERONE CYPIONATE (A-S Medication Solutions), TESTOSTERONE CYPIONATE (A-S Medication Solutions), TESTOSTERONE CYPIONATE (A-S Medication Solutions), TESTOSTERONE CYPIONATE (A-S Medication Solutions), TESTOSTERONE CYPIONATE (Alvogen), TESTOSTERONE CYPIONATE (American Regent), TESTOSTERONE CYPIONATE (Asclemed USA), TESTOSTERONE CYPIONATE (Asclemed USA), TESTOSTERONE CYPIONATE (Asclemed USA), TESTOSTERONE CYPIONATE (Asclemed USA), TESTOSTERONE CYPIONATE (Asclemed USA), TESTOSTERONE CYPIONATE (Bryant Ranch Prepack), TESTOSTERONE CYPIONATE (Bryant Ranch Prepack), TESTOSTERONE CYPIONATE (Bryant Ranch Prepack), TESTOSTERONE CYPIONATE (Bryant Ranch Prepack), TESTOSTERONE CYPIONATE (Bryant Ranch Prepack), TESTOSTERONE CYPIONATE (Bryant Ranch Prepack), TESTOSTERONE CYPIONATE (Bryant Ranch Prepack), TESTOSTERONE CYPIONATE (Bryant Ranch Prepack), TESTOSTERONE CYPIONATE (Cipla USA), TESTOSTERONE CYPIONATE (Cipla USA), TESTOSTERONE CYPIONATE (Eugia US LLC), TESTOSTERONE CYPIONATE (Hikma Pharmaceuticals USA), TESTOSTERONE CYPIONATE (Hikma Pharmaceuticals USA), TESTOSTERONE CYPIONATE (Hospira), TESTOSTERONE CYPIONATE (NorthStar Rx LLC), TESTOSTERONE CYPIONATE (NuCare Pharmaceuticals), TESTOSTERONE CYPIONATE (NuCare Pharmaceuticals), TESTOSTERONE CYPIONATE (NuCare pgarmaceuticals), TESTOSTERONE CYPIONATE (Padagis US LLC), TESTOSTERONE CYPIONATE (Padagis US LLC), TESTOSTERONE CYPIONATE (Proficient Rx LP), TESTOSTERONE CYPIONATE (Proficient Rx LP), TESTOSTERONE CYPIONATE (REMEDYREPACK), TESTOSTERONE CYPIONATE (Sun Pharmaceutical Industries), TESTOSTERONE CYPIONATE (Wilshire Pharmaceuticals), TESTOSTERONE CYPIONATE (Xiromed LLC)

Classification:
  Anatomical Therapeutic Chemical (ATC) classification > G GENITO URINARY SYSTEM AND SEX HORMONES > G03 SEX HORMONES AND MODULATORS OF THE GENITAL SYSTEM > G03B ANDROGENS > G03BA 3-oxoandrosten (4) derivatives > G03BA03 Testosterone
  USP drug classification > Hormonal Agents, Stimulant/Replacement/Modifying (Sex Hormones/Modifiers) > Androgens > Testosterone
  Drug groups > Hormonal agent > DG01590  Androgen receptor agonist > DG00460  Testosterone
  Drug groups > Hormonal agent > DG02006  Testosterone > DG00460  Testosterone
  Target-based classification of drugs > Nuclear receptors > Estrogen like receptors > 3-Ketosteroid receptor > NR3C4 (AR)

Comment:
  Same as: C08156
  ATC code: G03BA03
  Chemical structure group: DG00460
  Product (DG00460): D00075<US> D00957<US> D00958<JP/US> D06087<US>

Cross-references:
  CAS: 58-20-8
  PubChem: 7848020
  ChEBI: 9463
  LigandBox: D00957
  NIKKAJI: J22.726I
